Possible Homo sapiens genes, matched automatically to the figure's text: NRK, NADK, CD38, SIRT7, SIRT1, SIRT6, SIRT3, SIRT2, NMNAT2, NMNAT3, NMNAT1

Caption: Various physiological roles of intracellular visfatin (iNAMPT). iNAMPT can be located in the cytoplasm, nucleus, and mitochondria. iNAMPT triggers its effects by regulating the levels of the core molecule NAD+. NAD+ levels are maintained through the de novo, Preiss–Handler, and salvage pathways. NAD+ is heavily converted to NAM by several cellular NAD+ dependent enzymes which include SIRT 1, 2 in the cytoplasm, SIRT 1, 6, 7 in the nucleus, and SIRT 3, 4, 5, in the mitochondria and PARPs. NAM will be converted to NMN via iNAMPT which is the rate limiting step in the salvage pathway. NAD+ can be regenerated from NMN via nicotinamide mononucleotide adenylyltransferases (NMNATs). The ectoenzyme CD38 converts NAD+ to NAM to produce NAADP and cADPR involved in intracellular Ca2+signaling. CD38 can be also present on inner/outer mitochondrial membrane or inner/outer nuclear envelope. NAD+ can be metabolized extracellularly to NMN via the ectoenzyme CD73. NAD+ is a core molecule that plays a role in basic cellular metabolism. NAD+ is a key substrate for glycolysis, the tricarboxylic acid cycle (TCA), pyruvate dehydrogenase (PDH), beta-oxidation yielding NADH. The reduced form NADH can be regenerated via electron transport chain (ETC). NAD+ exist also in a phosphorylated form NADP+. The reduced form NADPH determines the anti-oxidative power of the cell. It is involved in anabolic biosynthesis (fatty acid (FA) biosynthesis), detoxification, cellular responses during oxidative stress via glutathione reductase, and protection against reactive oxygen species (ROS) via NADPH oxidase. NR: nicotinamide riboside.
Paper: Visfatin: A Possible Role in Cardiovasculo-Metabolic Disorders. Ali Dakroub, et al. Cells. 2020 Nov;9(11):2444. PMC7696687, Figure 3
Pathway figure: Various physiological roles of intracellular visfatin (iNAMPT)
